Enzyme: Deleted entry
EC 4.1.2.3
Class: Lyases > Carbon-carbon lyases > Aldehyde-lyases

## Comment
Deleted entry: pentosealdolase

## History
EC 4.1.2.3 created 1961, deleted 1972
